Transcription factor: Hmgb2 (high mobility group box 2)
Species: Mus musculus
Database: TRRUST v2
Content: regulatory links found by sentence-based text mining and checked by hand

Repressed targets (1):
- Runx2 (runt related transcription factor 2): PMID 21890638
